Relations of Homo sapiens GALNS in HumanCyc, through Pathway Commons
The pairs below are inferred automatically from reactions and complexes. Any citations are for those, not for the pair itself.

GALNS catalyses a step that precedes the step catalysed by PAPSS1 [PMID 1953646, 6213226, 9668121]; PAPSS2 [PMID 1953646, 6213226, 9668121].
GALNS controls production of sulfate [PMID 39554, 1755850, 1794986, 1953646, 2111707, 3143362 and 7 more].
GALNS is affected by chloride [PMID 1953646, 6213226]; chondroitin sulfate [PMID 39554, 1953646, 6213226]; heparan sulfate [PMID 39554, 1953646, 6213226]; heparin [PMID 39554, 1953646, 6213226]; hydrogenphosphate [PMID 1953646, 6213226].